Nicotinate and nicotinamide metabolism

Organism: Plasmodium falciparum 3D7
Source: Malaria Parasite Metabolic Pathways (MPMP)

Category: Biochemistry > Cofactors & Other Substances

Proteins in the map:
- ATP-dependent NAD(P)H-hydrate dehydratase: PF3D7_1143900 (ATP-dependent (s)-NAD(P)H-hydrate dehydratase, putative)
- NAD(P) transhydrogenase: PF3D7_1453500 (NAD(P) transhydrogenase, putative, nth)
- NAD(P)HX epimerase: PF3D7_1459700 (pyridoxal 5'-phosphate synthase, putative)
- NAD+ kinase: PF3D7_0913300 (conserved Plasmodium protein, unknown function)
- NAD+ synthase: PF3D7_0926700 (glutamine-dependent NAD(+) synthetase, putative)
- Nicotinamidase: PF3D7_0320500 (nicotinamidase, putative)
- Nicotinamide phosphoribosyltransferase: PF3D7_0629100 (nicotinate phosphoribosyltransferase, putative)
- Nicotinate phosphoribosyltransferase: PF3D7_0629100 (nicotinate phosphoribosyltransferase, putative)
- Nicotinate-nucleotide adenylyltransferase: PF3D7_1327600 (nicotinamide/nicotinic acid mononucleotide adenylyltransferase)
